Pathway figure: The expression and effect of SESN2 on immune cells
Paper: Sestrin2: Its Potential Role and Regulatory Mechanism in Host Immune Response in Diseases. Li-Xue Wang, et al. Front Immunol. 2019;10:2797. PMC6904332, F4
Possible Homo sapiens genes, matched automatically to the figure's text: TNF, IL1B, NLRP3, SESN2

Caption: The expression and effect of SESN2 on immune cells. SESN2 has been found to be expressed in multiple immune cells such as monocytes, macrophages, NK cells, and T lymphocytes. The expression of SESN2 exerts a beneficial effect on the function of immune cells through activating AMPK, inhibiting mTORC1 signaling, suppressing JNK pathway activation, or alleviating the prolonged activation of NLRP3 inflammasome.
